CEP152: innate immunity interactions
Curated in InnateDB. Organism: Homo sapiens.

- Complex of 10 interactors (physical association). anti tag coimmunoprecipitation, epithelial cell, embryonic kidney cell line, PMID 21903422